Pathway: UMP biosynthesis via de novo pathway
Organism: Actinobacillus pleuropneumoniae serotype 3 (strain JL03)

Class: Pyrimidine metabolism

Sub-pathway: orotate from (S)-dihydroorotate (quinone route)
Step 1 of 1: Dihydroorotate dehydrogenase (quinone), gene pyrD (APJL_0777), UniProt B0BP55, EC 1.3.5.2
  (S)-dihydroorotate + a quinone = orotate + a quinol [RHEA:30187]
  Cofactors: FMN
  Location: Cell membrane; Peripheral membrane protein
  Evidence for the pathway: by sequence model

Sub-pathway: UMP from orotate
Step 1 of 2: Orotate phosphoribosyltransferase, gene pyrE (APJL_0333), UniProt B0BT67, EC 2.4.2.10
  orotidine 5'-phosphate + diphosphate = orotate + 5-phospho-alpha-D-ribose 1-diphosphate [RHEA:10380]
  Cofactors: Mg(2+)
  Evidence for the pathway: by sequence model
Step 2 of 2: Orotidine 5'-phosphate decarboxylase, gene pyrF (APJL_0738), UniProt B0BP16, EC 4.1.1.23
  orotidine 5'-phosphate + H(+) = UMP + CO2 [RHEA:11596]
  Evidence for the pathway: by sequence model
